K127 compound
Mus musculus, Comparative Toxicogenomics Database, MeSH C530922

Interactions in context:
- K127 compound inhibits the reaction [tabun results in decreased activity of ACHE protein] (PMID 29772260)
- K127 compound inhibits the reaction [tabun results in decreased activity of BCHE protein] (PMID 29772260)
